Pathway: dTTP biosynthesis
Organism: Mycobacterium avium (strain 104)

Class: Pyrimidine metabolism

Member: Thymidylate synthase, gene thyA (MAV_3652), UniProt A0QIU1, EC 2.1.1.45
  dUMP + (6R)-5,10-methylene-5,6,7,8-tetrahydrofolate = 7,8-dihydrofolate + dTMP [RHEA:12104]
  Location: Cytoplasm
  Function: Catalyzes the reductive methylation of 2'-deoxyuridine-5'-monophosphate (dUMP) to 2'-deoxythymidine-5'-monophosphate (dTMP) while utilizing 5,10-methylenetetrahydrofolate (mTHF) as the methyl donor and reductant in the reaction, yielding dihydrofolate (DHF) as a by-product. This enzymatic reaction provides an intracellular de novo source of dTMP, an essential precursor for DNA biosynthesis.
  Evidence for the pathway: by sequence model
Member: Flavin-dependent thymidylate synthase, gene thyX (MAV_3645), UniProt A0QIT4, EC 2.1.1.148
  dUMP + (6R)-5,10-methylene-5,6,7,8-tetrahydrofolate + NADPH + H(+) = dTMP + (6S)-5,6,7,8-tetrahydrofolate + NADP(+) [RHEA:29043]
  Cofactors: FAD
  Function: Catalyzes the reductive methylation of 2'-deoxyuridine-5'-monophosphate (dUMP) to 2'-deoxythymidine-5'-monophosphate (dTMP) while utilizing 5,10-methylenetetrahydrofolate (mTHF) as the methyl donor, and NADPH and FADH(2) as the reductant.
  Evidence for the pathway: by sequence model
